Transcription factor: E4F1 (E4F transcription factor 1)
Species: Homo sapiens
Database: TRRUST v2
Content: regulatory links found by sentence-based text mining and checked by hand

Repressed targets (1):
- CCNA2 (cyclin A2): PMID 15805267, 14645522
